Candidate Homo sapiens genes, from OCR of the figure and alias matching: NOD1, NOD2, TRAF6, IRF3

Caption: Immune Signaling Pathways shared by the PRRs in Intestinal Epithelial Cells: The PRRs present in the different cellular compartments of IECs, such as the cell surface, and endosomes, share a common downstream signaling pathway and thus have an overall complementary or inhibitory effect on each other. The TLRs signal downstream through the common MyD88, TRIF, and IRF3 signaling molecules. Signaling via the MyD88 and TRIF signaling components leads to nuclear translocation of NF-κB via the common TRAF6 molecule and production of pro-inflammatory cytokines. In addition, both TLR and NOD signaling converge to activate the MAPK pathway, amplifying the inflammatory response. Conversely, NOD2 activation is known to dampen TLR signaling such as TLR4 in certain inflammatory conditions. TLR signaling via the MyD88 and TRIF pathways also influences the induction of autophagy by interacting with Beclin-1, a key inducer of autophagosome formation. Beclin-1 directly interacts with the anti-apoptotic proteins Bcl-XL and Bcl-2, and TLR activation leads to the phosphorylation and subsequent disassociation of Beclin-1 from Bcl-2 and Bcl-XL, resulting in the initiation of autophagy.
Paper: Know your neighbors: microbial recognition at the intestinal barrier and its implications for gut homeostasis and inflammatory bowel disease. Krishna Iyer, et al. Front Cell Dev Biol. 2023;11:1228283. PMC10375050, F2
Pathway figure: Know your neighbors: microbial recognition at the intestinal barrier and its implications for gut homeostasis and inflammatory bowel disease
